A lipid-related gene of Mus musculus (LIPID MAPS Proteome Database).

EC Number: 3.6.1.22
Catalytic Activity: NAD(+) + H(2)O = AMP + NMN.
Cofactor: Name=Mg(2+); Xref=ChEBI:CHEBI:18420; Evidence={ECO:0000250}; Name=Mn(2+); Xref=ChEBI:CHEBI:29035; Evidence={ECO:0000250};
Function: Hydrolyzes NAD(P)H to NMNH and AMP (2',5'-ADP), and diadenosine diphosphate to AMP. Has also activity towards NAD(P)(+), ADP-ribose and diadenosine triphosphate. May act to regulate the concentration of peroxisomal nicotinamide nucleotide cofactors required for oxidative metabolism in this organelle (By similarity). {ECO:0000250}.
Similarity: Belongs to the Nudix hydrolase family. NudC subfamily. {ECO:0000305}.
Similarity: Contains 1 nudix hydrolase domain. {ECO:0000255 PROSITE-ProRule:PRU00794}.
Similarity: Contains 3 ANK repeats. {ECO:0000255 PROSITE- ProRule:PRU00023}.
Subcellular Location: Peroxisome {ECO:0000250}.
KEGG pathways: Nicotinate and nicotinamide metabolism; Peroxisome
BioCyc pathways: superpathway of cholesterol biosynthesis
GO function: metal ion binding (IEA); NADH pyrophosphatase activity (IDA)
GO process: NAD catabolic process (IDA); NADP catabolic process (IDA)
GO component: cytoplasm (IDA); nucleus (IEA); peroxisome (IDA)
Domains: Ankyrin repeat; Ankyrin repeat-containing domain; NADH pyrophosphatase-like, N-terminal; NUDIX hydrolase, conserved site; NUDIX hydrolase domain; NUDIX hydrolase domain-like; Zinc ribbon, NADH pyrophosphatase

Together, these records describe Nudt12, nudix (nucleoside diphosphate linked moiety X)-type motif 12 (Mus musculus).